Pathway: CTP biosynthesis via salvage pathway
Organism: Aliivibrio salmonicida (strain LFI1238) (Vibrio salmonicida (strain LFI1238))

Class: Pyrimidine metabolism

Sub-pathway: CTP from cytidine
Step 1 of 3: Uridine kinase, gene udk (VSAL_I2228), UniProt B6EIY7, EC 2.7.1.48
  uridine + ATP = UMP + ADP + H(+) [RHEA:16825]
  cytidine + ATP = CMP + ADP + H(+) [RHEA:24674]
  Location: Cytoplasm
  Evidence for the pathway: by sequence model
